Pathway figure: FNC: An Advanced Anticancer Therapeutic or Just an Underdog?
Paper: FNC: An Advanced Anticancer Therapeutic or Just an Underdog?. Daria Fayzullina, et al. Front Oncol. 2022;12:820647. PMC8867032, F2
Automatic matches of the figure's words to Mus musculus gene names (unchecked): oh, ap, Ina

Caption: (A) Schematic representation of retrotransposon/HERV life cycle; (B) Mechanism of FNC-triggered chain termination. The 3′-OH group of FNC is unlikely to be used by polymerases for elongation of proviral RNA synthesis.; (C) Representation of antitumor mehanisms of FNC through multiple molecular pathways. FNC promotes apoptosis by decreasing Bcl-xL and Bcl-2 and activation of caspase-3 which further regulates proteolytic cleavage of many key proteins such as PARP. FNC inhibits the adhesion, migration and invasion of Raji and JeKo-1 cell lines by up-regulating the expression of E-cadherin and GSK-3β proteins and down-regulating the expression of proteins such as β-catenin, VEGF, MMP-2 and MMP-9. Wnt/β-catenin signaling pathway has a crucial position in the development and promotion of a wide variety of cancers. Activated Wnt/β-catenin changing the E-cadherin-β-catenin complex expression is significantly coupled with the invasiveness of tumor cells. FNC is a cell cycle-nonspecific agent which causes G1/S or G2/M phase cell cycle arrest and induces apoptosis. It inhibits cell cycle checkpoint activation (e.g., Cyclin-A binding to CDK2 permits cells to complete S phase and enter to M phase); (D) Graphic Abstract, depicts the possible mechanisms of FNC anticancer and antiviral activities.
